Organism: Spinacia oleracea (Spinach)

Sub-pathway: sucrose from D-fructose 6-phosphate and UDP-alpha-D-glucose
Step 1 of 2: Sucrose-phosphate synthase, gene SPS1, UniProt P31928, EC 2.4.1.14
  beta-D-fructose 6-phosphate + UDP-alpha-D-glucose = sucrose 6(F)-phosphate + UDP + H(+) [RHEA:22172]
  Regulation: Activity is regulated by phosphorylation and moderated by concentration of metabolites and light.
  Function: Plays a role in photosynthetic sucrose synthesis by catalyzing the rate-limiting step of sucrose biosynthesis from UDP-glucose and fructose- 6-phosphate. Involved in the regulation of carbon partitioning in the leaves of plants. May regulate the synthesis of sucrose and therefore play a major role as a limiting factor in the export of photoassimilates out of the leaf. Plays a role for sucrose availability that is essential for plant growth and fiber elongation.

Pathway: sucrose biosynthesis (glycan biosynthesis) in Spinacia oleracea (Spinach).
